Reaction: D-glucose (MNXM1364061) + 26-degluco-protogracillin (MNXM148634) = protogracillin (MNXM728465) + H2O (WATER)
Mass and charge balanced.

The same reaction in each source database:
- MetaCyc: protogracillin + H2O => 26-degluco-protogracillin + D-glucopyranose
- ModelSEED: H2O + protogracillin = D-Glucose + 26-degluco-protogracillin

Names: protodioscin 26-O-beta-D-glucosidase
EC numbers: 3.2.1.186 (protodioscin 26-O-beta-D-glucosidase)
Source identifiers: MetaCyc RXN-14634, ModelSEED rxn46691
MetaNetX MNXR118818
